Possible Homo sapiens genes, matched automatically to the figure's text: ATG16L1, ATG12, ATG5, VAMP7, ATG4D, SNAR-E, BAX, PANX1
Possible Mus musculus genes, matched automatically to the figure's text: Atg16l1, Atg12, Atg5, Vamp7, Atg4d, Bax, Panx1

Caption: Crosstalk between autophagy and apoptosis leading to the release of ATP. Continued ER stress induced by chemotherapeutic agents lead to cell death by either autophagy or apoptosis. There is a mutual inhibition mechanism between apoptosis and autophagy. The intrinsic apoptotic pathway can be activated by the release of CHOP due to continued ER stress which activates Bax to induce mitochondrial outer membrane permeabilization (MOMP) and downstream activation of caspase-9. caspase-9 in turn activates effector caspase-3 which brings about apoptosis []. However, it has also been found that caspase mediated cleaving of ATG4D helps promote autophagy []. The release of ATP in the extracellular space is dependent upon PANX1, which when cleaved by caspase-3 forms channels that help in the release of ATP []. Though the release of ATP is dependent on caspase-3 activation, the accumulation of ATP and its transport to the plasma membrane is mediated by the autophagic machinery []. ER stress induced phosphorylation of Beclin1 by DAPK and association of Beclin1 complex together with ATG5, ATG12, ATG16L and LC3 II help in the formation of autophagosome []. ATP is found to co-localise with these autophagic proteins inside the autophagosome. Fusion of autophagosome with lysosome leads to the formation of autolysosome []. Autolysosome matures to amphisome which is a late endosomal complex. ATP loaded amphisome fuses with plasma membrane using the VAMP7-SNARE complex to release ATP in the extracellular medium upon autophagic stimulation [].(Abbreviation- CHOP: C/EBP homologous protein; MOMP- Mitochondrial outer membrane permebialization; DAPK: Death-associated Protein Kinase; VAMP7- Vesicle-associated membrane protein 7; SNARE: SNAP receptor; PANX1: Pannexin1).
Paper: Immunogenic Cell Death: A Step Ahead of Autophagy in Cancer Therapy. Gourab Gupta, et al. J Cancer Immunol (Wilmington). ;3(1):47-59. PMC8276988, F2
Pathway figure: Immunogenic Cell Death: A Step Ahead of Autophagy in Cancer Therapy
